# RutR regulon

Organism: Burkholderia mallei ATCC 23344
Source: RegPrecise 3
Regulator type: Transcription factor
Regulation mode: repressor (activator)
Size: 1 genes in 1 operons
Method: comparative genomics reconstruction; positions are relative to the first gene's start codon

Regulated operons:
Operon rutR
  Site: TCCTGTCCGAATGGTCAGGT at -171 (score 6.7)
  rutR (BMAA1492): Transcriptional regulator RutR of pyrimidine catabolism, TetR family

Biological process: Pyrimidine utilization
Effector: Uracil
Regulator family: TetR
Regulator locus tag: BMAA1492
Regulog: RutR - Burkholderia
